Reaction: PA6 (MNXM6369) [side 1] = PA6 (MNXM6369) [side 2]
Mass and charge balanced. Transport between compartments.

The same reaction in each source database:
- BiGG: PA6 [model boundary] = PA6 [extracellular]
- BiGG: PA6 [extracellular] = PA6 [Golgi]
- BiGG: PA6 [lysosome] = PA6 [extracellular]

Names: PA6 exchange; S2l2fn2m2masn transport, Golgi to extracellular; S2l2fn2m2masn transport, extracellular to lysosome

Source identifiers: BiGG EX_s2l2fn2m2masn_e, BiGG S2L2FN2M2MASNt, BiGG S2L2FN2M2MASNtly
MetaNetX MNXR104153
